Immune molecule interaction network in the blood and heart tissues of chronic Chagas disease (CCC) patients
Correlation of blood-based immune molecules with cardiac gene expression profiles reveals insights into Chagas cardiomyopathy pathogenesis. Thaiany G. Souza-Silva, et al. Front Immunol. 2024;15(NA). PMC10882095, F5

Overview of immune molecule interaction network in the blood and heart tissues of chronic Chagas disease (CCC) patients. This illustration summarizes the interaction network of immune molecules in the blood and heart tissue of patients with chronic Chagas disease (CCC). Elevated levels of IL-6, IFN-γ, TNF-α, CXCL10, CCL5 are observed in both the blood and heart tissue. Furthermore, the levels of IL-1β and IL12 remain unchanged in both compartments (blood and heart). The CCL2 chemokine is decreased in plasma and heart of CCC. Notably, an equivalence is observed between the levels of soluble factors in the plasma and their gene expression levels in the cardiac tissue of CCC patients. Importantly, these soluble mediators in the blood and their corresponding genes in the heart are implicated in the enrichment of the same signaling pathways: cytokine-cytokine receptor interaction, Toll-like receptor pathway, IL-17 signaling pathway and Chemokine signaling pathways. Molecules highlighted in bold indicate similar behavior in the blood and heart tissue. Color code: molecules highlighted in red are increased, in green are reduced and, in black, remained unchanged. Created with BioRender.com

Automatic matches of the figure's words to Homo sapiens gene names (unchecked): CXCL10, CCL5, CXCL9, IFNG, CCL2
